Pathway figure: Role of Lp(a) and PCSK9 in CAVD
Paper: A Not-so-Little Role for Lp(a) in the Development of Calcific Aortic Valve Disease. Maximillian A. Rogers, et al. Circulation. ;132(8):621-623. PMC4550561, F1
Possible Homo sapiens genes, matched automatically to the figure's text: GDF1, GDF7, BMP8B, BMP6, LPA, GDF2, BMP7, REL, BMP5, RELB, PCSK9, BMP8A, GDF6, GDF5, BMP10, NFKB2, BMP2, RELA, NFKB1, BMP15, GDF3, BMP3, BMP4, BMP1

Caption: Potential role of Lp(a) and PCSK9 in CAVD. Lp(a) may get taken up and metabolized by cells via Lp(a) receptors (receptors for which Lp(a) is a ligand). However, in the presence of PCSK9 some of these receptors may be internalized and degraded instead of recycled back to the cell surface (A). As such more Lp(a) derived oxidized lipids may be converted to LPA and be taken up by VICs via LPA receptors. This may lead to the production of inflammation related cytokines (e.g., IL6) through NF-κB nuclear localization that in turn increase BMP and/or other calcification inducing processes leading to valve calcification. PCSK9 inhibitors may act to block PCSK9 interaction with Lp(a) receptors, resulting in Lp(a) receptors being recycled back to the cell surface where they can take up more Lp(a) (B). Dashed arrows indicate multiple steps in the pathway.
